neurosporene biosynthesis (MetaCyc pathway; reactions matched in BKMS-react)

- lycopaoctaene synthase (EC 2.5.1.148); 15-cis-phytoene synthase (EC 2.5.1.32) [Arabidopsis thaliana PSY1]: 2 geranylgeranyl diphosphate = diphosphate + prephytoene diphosphate
   note: a part of multi-step reaction (see R07916, R02065+R07270)   subsequently R07270   a part of multi-step reaction (see R10177, R02065+R04218)   a part of multi-step reaction (see R12281, R02065+R12280); natural substrates
   ids: KEGG R02065; MetaCyc 2.5.1.32-RXN; SABIO-RK 2081; BRENDA BR47500
- all-trans-zeta-carotene desaturase (EC 1.3.99.26); phytoene desaturase (neurosporene-forming) (EC 1.3.99.28); phytoene desaturase (3,4-didehydrolycopene-forming) (EC 1.3.99.30); phytoene desaturase (lycopene-forming) (EC 1.3.99.31); no enzyme assigned: all-trans-zeta-carotene + acceptor = all-trans-neurosporene + reduced acceptor
   note: This reaction is catalyzed by several enzymes involved in carotenoid biosynthesis by different organisms. Different enzymes catalyze different number of successive desaturation steps, ending with different end products.  Enzymes known to catalyze this reaction include |FRAME: RXN-12411 "EC 1.3.99.26, all-trans-ζ-carotene desaturase"|, |FRAME: RXN-12247 "EC 1.3.99.28, phytoene desaturase (neurosporene-forming)"|, |FRAME: RXN-12414 "EC 1.3.99.31, phytoene desaturase (lycopene-forming)"|, and |FRAME: RXN-12413 "EC 1.3.99.30, phytoene desaturase (3,4-didehydrolycopene-forming)"|.; natural substrates, generic
   ids: MetaCyc RXN-8022; BRENDA BR49670
- phytoene desaturase (neurosporene-forming) (EC 1.3.99.28); phytoene desaturase (zeta-carotene-forming) (EC 1.3.99.29); phytoene desaturase (3,4-didehydrolycopene-forming) (EC 1.3.99.30); phytoene desaturase (lycopene-forming) (EC 1.3.99.31); no enzyme assigned: 15-cis-phytoene + acceptor = all-trans-phytofluene + reduced acceptor
   note: This reaction is catalyzed by several enzymes involved in carotenoid biosynthesis by different organisms. Different enzymes catalyze different number of successive desaturation steps, ending with different end products.  Enzymes known to catalyze this reaction include |FRAME: RXN-12410 "EC 1.3.99.29, phytoene desaturase (ζ-carotene-forming)"|, |FRAME: RXN-12247 "EC 1.3.99.28, phytoene desaturase (neurosporene-forming)"|, |FRAME: RXN-12414 "EC 1.3.99.31, phytoene desaturase (lycopene-forming)"|, and |FRAME: RXN-12413 "EC 1.3.99.30, phytoene desaturase (3,4-didehydrolycopene-forming)"|.; natural substrates, generic
   ids: MetaCyc RXN-8023; BRENDA BR49674
- no enzyme assigned; 15-cis-phytoene desaturase (EC 1.3.5.5) [Arabidopsis thaliana PDS]; phytoene desaturase (neurosporene-forming) (EC 1.3.99.28); phytoene desaturase (zeta-carotene-forming) (EC 1.3.99.29); phytoene desaturase (3,4-didehydrolycopene-forming) (EC 1.3.99.30); phytoene desaturase (lycopene-forming) (EC 1.3.99.31): all-trans-phytofluene + acceptor = all-trans-zeta-carotene + reduced acceptor
   note: phytoene dehydrogenase, phytoene desaturase(CrtI,Al-1,CrtP/pds); This reaction is catalyzed by several enzymes involved in carotenoid biosynthesis by different organisms. Different enzymes catalyze different number of successive desaturation steps, ending with different end products.  Enzymes known to catalyze this reaction include |FRAME: RXN-12410 "EC 1.3.99.29, phytoene desaturase (ζ-carotene-forming)"|, |FRAME: RXN-12247 "EC 1.3.99.28, phytoene desaturase (neurosporene-forming)"|, |FRAME: RXN-12414 "EC 1.3.99.31, phytoene desaturase (lycopene-forming)"|, and |FRAME: RXN-12413 "EC 1.3.99.30, phytoene desaturase (3,4-didehydrolycopene-forming)"|.; natural substrates, generic
   ids: KEGG R04787; MetaCyc RXN-8024; BRENDA BR49675
- 15-cis-phytoene synthase (EC 2.5.1.32) [Arabidopsis thaliana PSY1]; no enzyme assigned: prephytoene diphosphate = 15-cis-phytoene + diphosphate
   note: a part of multi-step reaction (see R10177, R02065+R04218); see R07916; natural substrates
   ids: KEGG R04218,R07270; MetaCyc RXNARA-8002; SABIO-RK 8599; BRENDA BR48482,BS354739
Gene names in square brackets are Swiss-Prot proteins with that EC number.